Kinetic measurements of one enzymatic reaction
Rattus norvegicus: omega-amidase (EC 3.5.1.3).
  forward direction; rate law Michaelis-Menten; pH 8.5, 30 °C; Vmax 6.667e-07 mol s^-1 g^-1, Km(Succinylhydroxamate) 0.0008 M

Reaction: H2O + Succinylhydroxamate <-> Succinate + Hydroxylamine (SABIO-RK)